BUD30 (SGD:S000002310)
Organism: Saccharomyces cerevisiae S288C
Type: Gene Ontology causal activity model

Annotated activities:
- BUD30 has no recorded molecular function [GO_REF:0000015]
- BUD30 acts in ascospore formation [PMID 12586695]
Other statements:
- BUD30 has no recorded location [GO_REF:0000015]